CRTC1 (CREB regulated transcription coactivator 1)
Signalling relations curated in SPIKE. Organism: Homo sapiens.

- Member of: CRTC (family)
- Interacts with: CREB1 (Y2H) [PMID 20936779]